An enzyme

Reaction
- cholesterol + NADP+ = cholesta-5,7-dien-3beta-ol + NADPH + H+

Reactions in KEGG
- Cholesterol + NAD+ <=> 7-Dehydrocholesterol + NADH + H+ (R01451)
- 5-Dehydroavenasterol <=> Isofucosterol (R07487)
- 5-Dehydroepisterol <=> 24-Methylenecholesterol (R07492)
- Cholesterol + NADP+ <=> 7-Dehydrocholesterol + NADPH + H+ (R01456)

Substrates
- cholesterol; NADP+

Products
- cholesta-5,7-dien-3beta-ol; NADPH; H+

Pathways
- Steroid biosynthesis (map00100)
- Metabolic pathways (map01100)
- Biosynthesis of secondary metabolites (map01110)

This enzyme is 7-dehydrocholesterol reductase.
EC 1.3.1.21
Class: Oxidoreductases > Acting on the CH-CH group of donors > With NAD+ or NADP+ as acceptor
Systematic name: cholesterol:NADP+ Delta7-oxidoreductase
Also called: DHCR7 (gene name); 7-DHC reductase; 7-dehydrocholesterol dehydrogenase/cholesterol oxidase; Delta7-sterol reductase

Comment
- The enzyme is part of the cholesterol biosynthesis pathway.

Orthologs
- 7-dehydrocholesterol reductase (DHCR7, K00213): human DHCR7; Arabidopsis DWF5

History
- EC 1.3.1.21 created 1972, modified 2013

References
- DEMPSEY ME et al. THE INTERMEDIARY ROLE OF DELTA-5,7-CHOLESTADIEN-3-BETA-OL IN CHOLESTEROL BIOSYNTHESIS. J Biol Chem 239:1381-7 (1964) PMID:14189869
- Moebius FF et al. Molecular cloning and expression of the human delta7-sterol reductase. Proc Natl Acad Sci U S A 95:1899-902 (1998) PMID:9465114
